# Endoribonuclease Dicer (gene DICER1, UniProt Q6TUI4, BMDBP00484)

Organism: Bos taurus
Type: enzyme
EC: 3.1.26.3
General function: Replication, recombination and repair
Specific function: Double-stranded RNA (dsRNA) endoribonuclease playing a central role in short dsRNA-mediated post-transcriptional gene silencing. Cleaves naturally occurring long dsRNAs and short hairpin pre-microRNAs (miRNA) into fragments of twenty-one to twenty-three nucleotides with 3' overhang of two nucleotides, producing respectively short interfering RNAs (siRNA) and mature microRNAs. SiRNAs and miRNAs serve as guide to direct the RNA-induced silencing complex (RISC) to complementary RNAs to degrade them or prevent their translation. Gene silencing mediated by siRNAs, also called RNA interference, controls the elimination of transcripts from mobile and repetitive DNA elements of the genome but also the degradation of exogenous RNA of viral origin for instance. The miRNA pathway on the other side is a mean to specifically regulate the expression of target genes (By similarity).

## Associated metabolites
Magnesium; Manganese